COMP (cartilage oligomeric matrix protein)
Signalling relations curated in SPIKE. Organism: Homo sapiens.

- Member of: THBSs (family)
- Upstream: SOX9 regulates (effect not stated) COMP by transcription regulation [Liu 2007, PMID 17485346]
- Interacts with: EGFL7 (IP) [PMID 16713569]